Reaction: tetradecanoate (MNXM314) + acyl carrier protein = myristoyl-[acyl-carrier protein] (MNXM728548) + H2O (WATER)
Not balanced or not checked.
Compounds:
- tetradecanoate (MNXM314; chebi:30807), C14H27O2, charge -1, SMILES CCCCCCCCCCCCCC(=O)[O-]
- acyl carrier protein (named as in the source reaction)
- myristoyl-[acyl-carrier protein] (MNXM728548; chebi:50651), C14H27OS*, charge 0, SMILES [*]SC(=O)CCCCCCCCCCCCC
- H2O (WATER; mnx:WATER), H2O, charge 0, SMILES [H]O[H]

The same reaction in each source database:
- BiGG: Acyl carrier protein + H+ + Tetradecanoate (n-C14:0) = H2O H2O + Myristoyl-ACP (n-C14:0ACP)
- SABIO-RK: H2O + Tetradecanoyl-[acp] = Holo-[acyl-carrier protein] + Myristic acid

Names: Fatty-acyl-ACP hydrolase; Fatty-acyl-ACP hydrolase (n-C14:0); oleoyl-[acyl-carrier-protein] hydrolase; palmitoyl-CoA hydrolase; dodecanoyl-[acyl-carrier-protein] hydrolase
EC numbers: 3.1.2.14 (oleoyl-[acyl-carrier-protein] hydrolase); 3.1.2.2 (palmitoyl-CoA hydrolase); 3.1.2.21 (dodecanoyl-[acyl-carrier-protein] hydrolase)
Source identifiers: BiGG FA140ACPHi, BiGG FA140ACPHi_1, SABIO-RK 15487
MetaNetX MNXR99089
